# MAP3K21
Organism: Homo sapiens
Modification: phosphorylation
Protein name: Mitogen-activated protein kinase kinase kinase 21

Substrates and sites (the sources may list a subunit or partner of the modifying enzyme):
- IL17RB: Tyr447 [PhosphoSite]
- MAP2K1: Ser218 [SIGNOR; PMID 23319808]; Ser222 [SIGNOR; PMID 23319808]